ASAH1 (N-acylsphingosine amidohydrolase (acid ceramidase) 1)
Signalling relations curated in SPIKE. Organism: Homo sapiens.

Interacts with: SETDB1 (IP) [PMID 16169070]; TSC22D1 (IP) [PMID 16169070]